CCT5 (SGD:S000003825)
Organism: Saccharomyces cerevisiae S288C
Type: Gene Ontology causal activity model

Annotated activities:
- CCT5 acts in protein folding [PMID 16762366]
Other statements:
- CCT5 (contributes to ATP-dependent protein folding chaperone (part of protein folding; input ACT1)) [PMID 16762366]
- CCT5 (part of chaperonin-containing T-complex) [PMID 15704212]
- CCT5 (part of chaperonin-containing T-complex) [PMID 16762366]